Tesmin (MGI:MGI:1340029)
GO-CAM causal activity model. Organism: Mus musculus.

Other statements:
- Tesmin (located in cytoplasm (part of spermatocyte)) [direct assay: PMID 12606435]
- Tesmin (located in nucleus (part of spermatid)) [direct assay: PMID 12606435]